Organism: Shewanella sp. (strain W3-18-1)

Sub-pathway: D-glyceraldehyde 3-phosphate and glycerone phosphate from D-glucose
Step 2 of 4: Glucose-6-phosphate isomerase, gene pgi (Sputw3181_3117), UniProt A1RMN7, EC 5.3.1.9
  alpha-D-glucose 6-phosphate = beta-D-fructose 6-phosphate [RHEA:11816]
  Location: Cytoplasm
  Function: Catalyzes the reversible isomerization of glucose-6-phosphate to fructose-6-phosphate.
  Evidence for the pathway: by sequence model

Sub-pathway: D-glyceraldehyde 3-phosphate from glycerone phosphate
Step 1 of 1: Triosephosphate isomerase, gene tpiA (Sputw3181_1066), UniProt A1RGX1, EC 5.3.1.1
  D-glyceraldehyde 3-phosphate = dihydroxyacetone phosphate [RHEA:18585]
  Location: Cytoplasm
  Function: Involved in the gluconeogenesis. Catalyzes stereospecifically the conversion of dihydroxyacetone phosphate (DHAP) to D-glyceraldehyde-3-phosphate (G3P).
  Evidence for the pathway: by sequence model

Sub-pathway: pyruvate from D-glyceraldehyde 3-phosphate
Step 2 of 5: Phosphoglycerate kinase, gene pgk (Sputw3181_3299), UniProt A1RN68, EC 2.7.2.3
  (2R)-3-phosphoglycerate + ATP = (2R)-3-phospho-glyceroyl phosphate + ADP [RHEA:14801]
  Location: Cytoplasm
  Evidence for the pathway: by sequence model
Step 3 of 5: 2,3-bisphosphoglycerate-independent phosphoglycerate mutase, gene gpmI (Sputw3181_4038), UniProt A1RQ95, EC 5.4.2.12
  (2R)-2-phosphoglycerate = (2R)-3-phosphoglycerate [RHEA:15901]
  Cofactors: Mn(2+)
  Evidence for the pathway: by sequence model
Step 4 of 5: Enolase, gene eno (Sputw3181_1255), UniProt A1RHF3, EC 4.2.1.11
  (2R)-2-phosphoglycerate = phosphoenolpyruvate + H2O [RHEA:10164]
  Cofactors: Mg(2+)
  Location: Cytoplasm. Secreted. Cell surface
  Function: Catalyzes the reversible conversion of 2-phosphoglycerate (2-PG) into phosphoenolpyruvate (PEP). It is essential for the degradation of carbohydrates via glycolysis.
  Evidence for the pathway: by sequence model

Pathway: glycolysis (carbohydrate degradation) in Shewanella sp. (strain W3-18-1).
